Cadmium Chloride (part 2 of 32)
Mus musculus, Comparative Toxicogenomics Database, MeSH D019256

- [Cadmium Chloride results in increased abundance of Cadmium] which results in increased expression of ACOT4 mRNA (PMID 37236586, 38382403)
- [Cadmium Chloride results in increased abundance of Cadmium] which results in increased expression of ACOT9 mRNA (PMID 38382403)
- [Cadmium Chloride results in increased abundance of Cadmium] which results in increased expression of ACOX1 mRNA (PMID 38382403)
- [Cadmium Chloride results in increased abundance of Cadmium] which results in decreased expression of ACOX3 mRNA (PMID 37236586)
- [Cadmium Chloride co-treated with TNFSF11] results in increased activity of ACP5 protein (PMID 21723911)
- [[Cadmium Chloride results in increased abundance of Cadmium] which co-treated with TNFSF11 protein] results in increased expression of ACP5 protein (PMID 35772369)
- [Cadmium Chloride results in increased abundance of Cadmium] which results in decreased expression of ACP5 mRNA (PMID 37325564)
- [Cadmium Chloride results in increased abundance of Cadmium] which results in increased expression of ACP5 protein (PMID 31793751)
- LGR4 protein inhibits the reaction [[[Cadmium Chloride results in increased abundance of Cadmium] which co-treated with TNFSF11 protein] results in increased expression of ACP5 protein] (PMID 35772369)
- [Cadmium Chloride results in increased abundance of Cadmium] which results in increased expression of ACPP mRNA (PMID 37325564)
- [Cadmium Chloride results in increased abundance of Cadmium] which results in decreased expression of ACRBP mRNA (PMID 37325564)
- [Cadmium Chloride results in increased abundance of Cadmium] which results in decreased expression of ACSL1 mRNA (PMID 28111341)
- [Cadmium Chloride results in increased abundance of Cadmium] which results in increased expression of ACSL1 mRNA (PMID 38382403)
- [Cadmium Chloride results in increased abundance of Cadmium] which affects the expression of ACSL4 mRNA (PMID 37236586)
- [Cadmium Chloride results in increased abundance of Cadmium] which results in increased expression of ACSM5 mRNA (PMID 37236586)
- [Cadmium Chloride results in increased abundance of Cadmium] which results in increased expression of ACSS1 mRNA (PMID 37325564)
- [Acetylcysteine co-treated with baicalin] inhibits the reaction [Cadmium Chloride results in increased expression of ACTA2 protein] (PMID 38241915)
- [Cadmium Chloride results in increased abundance of Cadmium] which results in decreased expression of ACTA2 mRNA (PMID 37325564)
- [Cadmium Chloride results in increased abundance of Cadmium] which results in increased expression of ACTA2 protein (PMID 37236586)
- METTL3 protein inhibits the reaction [[Cadmium Chloride results in increased abundance of Cadmium] which results in increased expression of ACTA2 protein] (PMID 37236586)
- NFE2L2 inhibits the reaction [Cadmium Chloride results in increased expression of ACTA2 protein] (PMID 39938575)
- TFAM inhibits the reaction [Cadmium Chloride results in increased expression of ACTA2 protein] (PMID 38241915)
- [Cadmium Chloride results in increased abundance of Cadmium] which results in decreased expression of ACTG2 mRNA (PMID 37325564)
- [Cadmium Chloride results in increased abundance of Cadmium] which results in increased expression of ACTN1 mRNA (PMID 37236586)
- [Cadmium Chloride results in increased abundance of Cadmium] which results in increased expression of ACTR1B mRNA (PMID 37236586)
- [Cadmium Chloride results in increased abundance of Cadmium] which results in decreased expression of ACTR3 mRNA (PMID 28111341)
- [Cadmium Chloride results in increased abundance of Cadmium] which results in decreased expression of ACTR5 mRNA (PMID 37236586)
- [Cadmium Chloride results in increased abundance of Cadmium] which results in decreased expression of ACTR8 mRNA (PMID 37236586)
- [Cadmium Chloride results in increased abundance of Cadmium] which results in decreased expression of ACVR2A mRNA (PMID 37236586)
- [Cadmium Chloride results in increased abundance of Cadmium] which results in decreased expression of ACVR2B mRNA (PMID 37325564)
- [Cadmium Chloride results in increased abundance of Cadmium] which results in increased expression of ACVR2B mRNA (PMID 28111341)
- [Cadmium Chloride results in increased abundance of Cadmium] which results in increased expression of ACY1 mRNA (PMID 37236586)
- [Cadmium Chloride results in increased abundance of Cadmium] which results in increased expression of ACY3 mRNA (PMID 37236586)
- [Cadmium Chloride results in increased abundance of Cadmium] which results in increased expression of ADAL mRNA (PMID 28111341)
- [Cadmium Chloride results in increased abundance of Cadmium] which results in increased expression of ADAM11 mRNA (PMID 37236586)
- [Cadmium Chloride results in increased abundance of Cadmium] which results in increased expression of ADAM1B mRNA (PMID 28111341)
- [Cadmium Chloride results in increased abundance of Cadmium] which affects the expression of ADAM5 mRNA (PMID 28111341)
- [Cadmium Chloride results in increased abundance of Cadmium] which results in increased expression of ADAM8 mRNA (PMID 37236586)
- [Cadmium Chloride results in increased abundance of Cadmium] which results in decreased expression of ADAM9 mRNA (PMID 32199951)
- [Cadmium Chloride results in increased abundance of Cadmium] which results in decreased expression of ADAMTS10 mRNA (PMID 37325564)
- [Cadmium Chloride results in increased abundance of Cadmium] which results in decreased expression of ADAMTSL1 mRNA (PMID 37325564)
- [Cadmium Chloride results in increased abundance of Cadmium] which results in increased expression of ADAMTSL1 mRNA (PMID 37236586)
- [Cadmium Chloride results in increased abundance of Cadmium] which results in increased expression of ADAMTSL5 mRNA (PMID 28111341)
- [Cadmium Chloride results in increased abundance of Cadmium] which results in increased expression of ADAT1 mRNA (PMID 37236586)
- [Cadmium Chloride results in increased abundance of Cadmium] which results in decreased expression of ADCY1 mRNA (PMID 37236586)
- [Cadmium Chloride results in increased abundance of Cadmium] which results in decreased expression of ADCY10 mRNA (PMID 37236586)
- [Cadmium Chloride results in increased abundance of Cadmium] which results in increased expression of ADCY3 mRNA (PMID 38382403)
- [Cadmium Chloride results in increased abundance of Cadmium] which results in increased expression of ADCY5 mRNA (PMID 38382403)
- [Cadmium Chloride results in increased abundance of Cadmium] which results in decreased expression of ADCY6 mRNA (PMID 37325564)
- [Cadmium Chloride results in increased abundance of Cadmium] which results in increased expression of ADCY9 mRNA (PMID 38382403)
- [Cadmium Chloride results in increased abundance of Cadmium] which results in increased expression of ADD1 mRNA (PMID 37236586)
- [Cadmium Chloride results in increased abundance of Cadmium] which results in increased expression of ADGRE4 mRNA (PMID 37236586)
- [Cadmium Chloride results in increased abundance of Cadmium] which results in increased expression of ADGRE5 mRNA (PMID 37236586)
- [Cadmium Chloride results in increased abundance of Cadmium] which results in increased expression of ADGRG6 mRNA (PMID 37236586)
- [Cadmium Chloride results in increased abundance of Cadmium] which results in increased expression of ADGRL1 mRNA (PMID 37236586)
- [Cadmium Chloride results in increased abundance of Cadmium] which results in increased expression of ADGRV1 mRNA (PMID 37236586)
- MT3 affects the reaction [Cadmium Chloride affects the expression of ADGRV1 mRNA] (PMID 20371981)
- [Cadmium Chloride results in increased abundance of Cadmium] which results in increased expression of ADH1 mRNA (PMID 37236586)
- [Cadmium Chloride results in increased abundance of Cadmium] which results in decreased expression of ADH6-PS1 mRNA (PMID 37236586)
- [Cadmium Chloride results in increased abundance of Cadmium] which results in increased expression of ADHFE1 mRNA (PMID 37236586)
- [MT1 gene mutant form results in increased susceptibility to Cadmium Chloride] which results in decreased expression of ADIPOQ mRNA (PMID 23921151)
- [MT2 gene mutant form results in increased susceptibility to Cadmium Chloride] which results in decreased expression of ADIPOQ mRNA (PMID 23921151)
- [Cadmium Chloride results in increased abundance of Cadmium] which results in increased expression of ADM mRNA (PMID 37325564)
- [Cadmium Chloride results in increased abundance of Cadmium] which affects the expression of ADNP mRNA (PMID 28111341)
- [Cadmium Chloride results in increased abundance of Cadmium] which results in decreased expression of ADO mRNA (PMID 37236586)
- [Cadmium Chloride results in increased abundance of Cadmium] which results in increased expression of ADORA2A mRNA (PMID 37236586)
- [Cadmium Chloride results in increased abundance of Cadmium] which results in decreased expression of ADPGK mRNA (PMID 37236586)
- [Cadmium Chloride results in increased abundance of Cadmium] which results in decreased expression of ADPRS mRNA (PMID 37236586)
- [Cadmium Chloride results in increased abundance of Cadmium] which affects the expression of ADRA1A mRNA (PMID 37236586)
- [Cadmium Chloride results in increased abundance of Cadmium] which results in increased expression of ADRA1B mRNA (PMID 37236586)
- [Cadmium Chloride results in increased abundance of Cadmium] which results in decreased expression of ADRA2A mRNA (PMID 37236586)
- [Cadmium Chloride results in increased abundance of Cadmium] which affects the expression of ADRA2B mRNA (PMID 37236586)
- [Cadmium Chloride results in increased abundance of Cadmium] which results in increased expression of ADRA2B mRNA (PMID 37236586)
- [Cadmium Chloride results in increased abundance of Cadmium] which results in increased expression of ADRB2 mRNA (PMID 38382403)
- [Cadmium Chloride results in increased abundance of Cadmium] which results in increased expression of ADRB3 mRNA (PMID 38382403)
- [Cadmium Chloride results in increased abundance of Cadmium] which results in decreased expression of ADSS1 mRNA (PMID 37236586)
- [Cadmium Chloride results in increased abundance of Cadmium] which results in decreased expression of AEBP2 mRNA (PMID 37236586)
- [Cadmium Chloride results in increased abundance of Cadmium] which results in decreased expression of AEN mRNA (PMID 37236586)
- [Cadmium Chloride results in increased abundance of Cadmium] which results in decreased expression of AFF4 mRNA (PMID 37236586)
- [Cadmium Chloride results in increased abundance of Cadmium] which results in increased expression of AFG1L mRNA (PMID 37236586)
- [Cadmium Chloride results in increased abundance of Cadmium] which results in decreased expression of AFG2A mRNA (PMID 37236586)
- [Cadmium Chloride results in increased abundance of Cadmium] which results in increased expression of AGAP3 mRNA (PMID 37236586)
- [Cadmium Chloride results in increased abundance of Cadmium] which affects the expression of AGBL3 mRNA (PMID 37236586)
- [Cadmium Chloride results in increased abundance of Cadmium] which results in decreased expression of AGFG1 mRNA (PMID 37236586)
- [Cadmium Chloride results in increased abundance of Cadmium] which results in decreased expression of AGFG2 mRNA (PMID 37236586)
- MT3 affects the reaction [Cadmium Chloride affects the expression of AGFG2 mRNA] (PMID 20371981)
- [Cadmium Chloride results in increased abundance of Cadmium] which results in increased expression of AGL mRNA (PMID 37236586)
- [Cadmium Chloride results in increased abundance of Cadmium] which results in increased expression of AGMAT mRNA (PMID 37236586)
- [Cadmium Chloride results in increased abundance of Cadmium] which results in decreased expression of AGO4 mRNA (PMID 37325564)
- [Cadmium Chloride results in increased abundance of Cadmium] which results in decreased expression of AGPAT2 mRNA (PMID 37236586)
- [Cadmium Chloride results in increased abundance of Cadmium] which results in increased expression of AGRN mRNA (PMID 37236586)
- [Cadmium Chloride results in increased abundance of Cadmium] which results in increased expression of AGT mRNA (PMID 37325564)
- Melatonin inhibits the reaction [Cadmium Chloride results in increased expression of AGT protein] (PMID 35844137)
- [Methylnitronitrosoguanidine co-treated with Cadmium Chloride] results in increased expression of AGT mRNA (PMID 19840844)
- [Cadmium Chloride results in increased abundance of Cadmium] which results in increased expression of AGTPBP1 mRNA (PMID 28111341)
- [Cadmium Chloride results in increased abundance of Cadmium] which results in decreased expression of AHCTF1 mRNA (PMID 37236586)
- [Cadmium Chloride results in increased abundance of Cadmium] which results in decreased expression of AHCYL mRNA (PMID 37236586)
- [Cadmium Chloride results in increased abundance of Cadmium] which results in decreased expression of AHNAK mRNA (PMID 37236586, 37325564)
- fargesin inhibits the reaction [Cadmium Chloride results in decreased expression of AHR protein] (PMID 35983679)
- [Cadmium Chloride results in increased abundance of Cadmium] which affects the expression of AHSA2 mRNA (PMID 28111341)
- 1,2-bis(2-aminophenoxy)ethane N,N,N',N'-tetraacetic acid acetoxymethyl ester inhibits the reaction [Cadmium Chloride affects the localization of AIFM1 protein] (PMID 36731763)
- Acetylcysteine inhibits the reaction [Cadmium Chloride affects the localization of AIFM1 protein] (PMID 18506790)
- Cyclosporine inhibits the reaction [Cadmium Chloride affects the localization of AIFM1 protein] (PMID 18506790)
- KN 93 inhibits the reaction [Cadmium Chloride affects the localization of AIFM1 protein] (PMID 18506790)
- SB 203580 inhibits the reaction [Cadmium Chloride affects the localization of AIFM1 protein] (PMID 18506790)
- [Cadmium Chloride results in increased abundance of Cadmium] which results in decreased expression of AIFM2 mRNA (PMID 37236586)
- [Cadmium Chloride results in increased abundance of Cadmium] which results in decreased expression of AIFM3 mRNA (PMID 37325564)
- [Cadmium Chloride results in increased abundance of Cadmium] which results in increased expression of AIG1 mRNA (PMID 37236586)
- [Cadmium Chloride results in increased abundance of Cadmium] which results in increased expression of AIM2 mRNA (PMID 35870590)
- [Cadmium Chloride results in increased abundance of Cadmium] which results in increased expression of AIM2 protein (PMID 35870590)
- [Cadmium Chloride results in increased abundance of Cadmium] which results in decreased expression of AIMP1 mRNA (PMID 37236586)
- [Cadmium Chloride results in increased abundance of Cadmium] which results in increased expression of AIP mRNA (PMID 28111341)
- [Cadmium Chloride results in increased abundance of Cadmium] which results in decreased expression of AIRN mRNA (PMID 37325564)
- [Cadmium Chloride results in increased abundance of Cadmium] which results in increased expression of AJUBA mRNA (PMID 37236586)
- [Cadmium Chloride results in increased abundance of Cadmium] which results in increased expression of AK2 mRNA (PMID 37236586)
- [Cadmium Chloride results in increased abundance of Cadmium] which results in increased expression of AK3 mRNA (PMID 37236586)
- [Cadmium Chloride results in increased abundance of Cadmium] which results in increased expression of AK4 mRNA (PMID 37236586)
- [Cadmium Chloride results in increased abundance of Cadmium] which results in decreased expression of AK7 mRNA (PMID 37325564)
- [Cadmium Chloride results in increased abundance of Cadmium] which results in decreased expression of AKAP11 mRNA (PMID 37236586)
- [Cadmium Chloride results in increased abundance of Cadmium] which results in decreased expression of AKAP7 mRNA (PMID 37236586)
- [Cadmium Chloride results in increased abundance of Cadmium] which results in decreased expression of AKAP8L mRNA (PMID 37325564)
- [Cadmium Chloride results in increased abundance of Cadmium] which results in decreased expression of AKIP1 mRNA (PMID 37236586)
- [Cadmium Chloride results in increased abundance of Cadmium] which results in decreased expression of AKIRIN1 mRNA (PMID 37236586)
- [Cadmium Chloride results in increased abundance of Cadmium] which results in increased expression of AKNA mRNA (PMID 28111341)
- [Cadmium Chloride results in increased abundance of Cadmium] which results in increased expression of AKR1A1 mRNA (PMID 37236586)
- [Cadmium Chloride results in increased abundance of Cadmium] which results in increased expression of AKR1B7 mRNA (PMID 28111341)
- [Cadmium Chloride results in increased abundance of Cadmium] which results in increased expression of AKR1C12 mRNA (PMID 37236586)
- [Cadmium Chloride results in increased abundance of Cadmium] which results in increased expression of AKR1C13 mRNA (PMID 37236586)
- [Cadmium Chloride results in increased abundance of Cadmium] which results in increased expression of AKR1C14 mRNA (PMID 37236586)
- [Cadmium Chloride results in increased abundance of Cadmium] which results in increased expression of AKR1C19 mRNA (PMID 37236586)
- [Cadmium Chloride results in increased abundance of Cadmium] which results in increased expression of AKR1C6 mRNA (PMID 37236586)
- [Cadmium Chloride results in increased abundance of Cadmium] which results in increased expression of AKR7A5 mRNA (PMID 37236586)
- 1,2-bis(2-aminophenoxy)ethane N,N,N',N'-tetraacetic acid acetoxymethyl ester inhibits the reaction [Cadmium Chloride results in increased phosphorylation of and results in increased activity of AKT1 protein] (PMID 21544200)
- 2-(4-morpholinyl)-8-phenyl-4H-1-benzopyran-4-one inhibits the reaction [Cadmium Chloride results in increased phosphorylation of AKT1 protein] (PMID 24449419)
- Acetylcysteine inhibits the reaction [Cadmium Chloride results in increased phosphorylation of AKT1 protein] (PMID 23948867, 24299490, 24449419)
- benzyloxycarbonylleucyl-leucyl-leucine aldehyde inhibits the reaction [Cadmium Chloride results in increased phosphorylation of AKT1 protein] (PMID 24449419)
- Buthionine Sulfoximine promotes the reaction [Cadmium Chloride results in increased phosphorylation of AKT1 protein] (PMID 24449419)
- [Cadmium Chloride co-treated with TGFB1 protein] results in increased phosphorylation of AKT1 protein (PMID 28342888)
- [Cadmium Chloride results in increased abundance of Cadmium] which results in decreased expression of AKT1 mRNA (PMID 33259630)
- Cadmium Chloride results in increased phosphorylation of and results in increased activity of AKT1 protein (PMID 21544200)
- Egtazic Acid inhibits the reaction [Cadmium Chloride results in increased phosphorylation of and results in increased activity of AKT1 protein] (PMID 21544200)
- Gefitinib inhibits the reaction [Cadmium Chloride results in increased phosphorylation of AKT1 protein] (PMID 23948867)
- Resveratrol inhibits the reaction [Cadmium Chloride results in increased phosphorylation of AKT1 protein] (PMID 27279585)
- Sirolimus inhibits the reaction [[Cadmium Chloride co-treated with TGFB1 protein] results in increased phosphorylation of AKT1 protein] (PMID 28342888)
- Sirolimus inhibits the reaction [Cadmium Chloride results in increased phosphorylation of AKT1 protein] (PMID 24299490)
- [Tetradecanoylphorbol Acetate co-treated with Cadmium Chloride] results in increased phosphorylation of AKT1 protein (PMID 27432484)
- Trifluoperazine inhibits the reaction [Cadmium Chloride results in increased phosphorylation of and results in increased activity of AKT1 protein] (PMID 21544200)
- [Cadmium Chloride results in increased abundance of Cadmium] which results in decreased expression of AKT1S1 mRNA (PMID 37236586)
- [Cadmium Chloride results in increased abundance of Cadmium] which results in increased expression of AKT2 mRNA (PMID 37236586)
- [Cadmium Chloride results in increased abundance of Cadmium] which affects the expression of AKTIP mRNA (PMID 28111341)
- [Cadmium Chloride results in increased abundance of Cadmium] which results in decreased expression of AKTIP mRNA (PMID 37325564)
- [Cadmium Chloride results in increased abundance of Cadmium] which results in increased expression of AKTIP mRNA (PMID 37236586)
- butane-2,3-dione thiosemicarbazone oxime inhibits the reaction [Cadmium Chloride results in increased activity of ALAD protein] (PMID 23038000)
- Cadmium Chloride inhibits the reaction [diphenyldiselenide results in decreased activity of ALAD protein] (PMID 20472051)
- Cadmium Chloride inhibits the reaction [Mercuric Chloride results in decreased activity of ALAD protein] (PMID 14615064)
- [Cadmium Chloride results in increased abundance of Cadmium] which results in increased expression of ALAD mRNA (PMID 28111341, 37236586)
- [diphenyldiselenide co-treated with Succimer] inhibits the reaction [Cadmium Chloride results in decreased activity of ALAD protein] (PMID 15331134)
- diphenyldiselenide inhibits the reaction [Cadmium Chloride results in decreased activity of ALAD protein] (PMID 15331134, 16000234, 17822862)
- Dithiothreitol inhibits the reaction [Cadmium Chloride inhibits the reaction [diphenyldiselenide results in decreased activity of ALAD protein]] (PMID 20472051)
- ebselen inhibits the reaction [Cadmium Chloride results in decreased activity of ALAD protein] (PMID 17624921)
- gamma-oryzanol inhibits the reaction [Cadmium Chloride results in decreased activity of ALAD protein] (PMID 23395783)
- Plant Extracts inhibits the reaction [Cadmium Chloride results in decreased activity of ALAD protein] (PMID 26663770)
- seleno-furanoside inhibits the reaction [Cadmium Chloride results in decreased activity of ALAD protein] (PMID 22760988)
- Succimer inhibits the reaction [Cadmium Chloride results in decreased activity of ALAD protein] (PMID 15331134)
- Unithiol inhibits the reaction [Cadmium Chloride results in decreased activity of ALAD protein] (PMID 16000234)
- [sodium arsenite co-treated with Cadmium Chloride co-treated with lead nitrate co-treated with Mercuric Chloride co-treated with chromium trioxide co-treated with chromium trioxide co-treated with manganese chloride co-treated with ferric chloride] results in decreased expression of ALB protein (PMID 39414706)
- [Cadmium Chloride results in increased abundance of Cadmium] which results in increased expression of ALBFM1 mRNA (PMID 37236586)
- [Methylnitronitrosoguanidine co-treated with Cadmium Chloride] results in decreased expression of ALDH1A1 mRNA (PMID 19840844)
- [Cadmium Chloride results in increased abundance of Cadmium] which results in increased oxidation of ALDH2 protein (PMID 30529385)
- [Cadmium Chloride results in increased abundance of Cadmium] which results in increased expression of ALDH5A1 mRNA (PMID 37236586)
- [Cadmium Chloride results in increased abundance of Cadmium] which results in decreased expression of ALDOA mRNA (PMID 37236586)
- MT3 affects the reaction [Cadmium Chloride affects the expression of ALDOB mRNA] (PMID 20371981)
- [Cadmium Chloride results in increased abundance of Cadmium] which results in increased expression of ALDOC mRNA (PMID 37236586)
- [Cadmium Chloride results in increased abundance of Cadmium] which results in increased expression of ALG2 mRNA (PMID 28111341, 37236586)
- [Cadmium Chloride results in increased abundance of Cadmium] which results in increased expression of ALG5 mRNA (PMID 37325564)
- [Cadmium Chloride results in increased abundance of Cadmium] which results in increased expression of ALG9 mRNA (PMID 37236586)
- [Cadmium Chloride results in increased abundance of Cadmium] which affects the expression of ALKBH1 mRNA (PMID 37236586)
- [Cadmium Chloride results in increased abundance of Cadmium] which results in increased expression of ALKBH4 mRNA (PMID 37236586)
- [Cadmium Chloride results in increased abundance of Cadmium] which results in decreased expression of ALKBH5 mRNA (PMID 37236586)
- [Cadmium Chloride results in increased abundance of Cadmium] which results in increased expression of ALPK1 mRNA (PMID 37236586)
- Acetylcysteine promotes the reaction [baicalin inhibits the reaction [Cadmium Chloride results in increased secretion of ALPL protein]] (PMID 38241915)
- baicalin inhibits the reaction [Cadmium Chloride results in increased secretion of ALPL protein] (PMID 38241915)
- [Cadmium Chloride results in increased abundance of Cadmium] which results in increased expression of ALPL mRNA (PMID 37236586, 37325564)
- [sodium arsenite co-treated with Cadmium Chloride co-treated with lead nitrate co-treated with Mercuric Chloride co-treated with chromium trioxide co-treated with chromium trioxide co-treated with manganese chloride co-treated with ferric chloride] results in increased expression of ALPL protein (PMID 39414706)
- [Cadmium Chloride results in increased abundance of Cadmium] which results in decreased expression of ALS2CL mRNA (PMID 37236586)
- [Cadmium Chloride results in increased abundance of Cadmium] which results in decreased expression of ALYREF mRNA (PMID 37236586)
- [Cadmium Chloride results in increased abundance of Cadmium] which results in decreased expression of AMD2 mRNA (PMID 37236586)
- [Cadmium Chloride results in increased abundance of Cadmium] which results in increased expression of AMDHD2 mRNA (PMID 37236586)
- [Cadmium Chloride results in increased abundance of Cadmium] which results in decreased expression of AMER2 mRNA (PMID 28111341)
- [Cadmium Chloride results in increased abundance of Cadmium] which results in decreased expression of AMIGO1 mRNA (PMID 37236586)
- [Cadmium Chloride results in increased abundance of Cadmium] which results in increased expression of AMN1 mRNA (PMID 37236586)
- [Cadmium Chloride results in increased abundance of Cadmium] which results in increased expression of AMOT mRNA (PMID 37236586)
- [Cadmium Chloride results in increased abundance of Cadmium] which results in decreased expression of AMPD2 mRNA (PMID 37236586, 37325564)
- [Cadmium Chloride results in increased abundance of Cadmium] which results in increased expression of AMPD3 mRNA (PMID 37325564)
- [Cadmium Chloride results in increased abundance of Cadmium] which results in decreased expression of AMZ1 mRNA (PMID 37325564)
- [Cadmium Chloride results in increased abundance of Cadmium] which affects the expression of ANAPC11 mRNA (PMID 28111341)
- [Cadmium Chloride results in increased abundance of Cadmium] which results in increased expression of ANAPC5 mRNA (PMID 28111341)
- [Cadmium Chloride results in increased abundance of Cadmium] which results in increased expression of ANAPC7 mRNA (PMID 37236586)
- [Cadmium Chloride results in increased abundance of Cadmium] which results in decreased expression of ANG mRNA (PMID 37236586)
- [Cadmium Chloride results in increased abundance of Cadmium] which results in decreased expression of ANGEL2 mRNA (PMID 28111341)
- [Cadmium Chloride results in increased abundance of Cadmium] which results in decreased expression of ANGPTL4 mRNA (PMID 37236586)
- [Cadmium Chloride results in increased abundance of Cadmium] which results in increased expression of ANGPTL4 mRNA (PMID 38382403)
- [Cadmium Chloride results in increased abundance of Cadmium] which affects the expression of ANKIB1 mRNA (PMID 28111341)
- [Cadmium Chloride results in increased abundance of Cadmium] which results in increased expression of ANKRD12 mRNA (PMID 37236586)
- [Cadmium Chloride results in increased abundance of Cadmium] which results in decreased expression of ANKRD13C mRNA (PMID 37236586)
- [Cadmium Chloride results in increased abundance of Cadmium] which results in decreased expression of ANKRD16 mRNA (PMID 37325564)
- [Cadmium Chloride results in increased abundance of Cadmium] which results in decreased expression of ANKRD26 mRNA (PMID 37236586)
- [Cadmium Chloride results in increased abundance of Cadmium] which results in increased expression of ANKRD28 mRNA (PMID 37236586)
- [Cadmium Chloride results in increased abundance of Cadmium] which results in decreased expression of ANKRD29 mRNA (PMID 37236586)
- [Cadmium Chloride results in increased abundance of Cadmium] which results in decreased expression of ANKRD33B mRNA (PMID 37236586)
- [Cadmium Chloride results in increased abundance of Cadmium] which results in decreased expression of ANKRD40 mRNA (PMID 37236586)
- [Cadmium Chloride results in increased abundance of Cadmium] which results in decreased expression of ANKRD52 mRNA (PMID 37236586)
- [Cadmium Chloride results in increased abundance of Cadmium] which results in increased expression of ANKRD54 mRNA (PMID 28111341)
- [Cadmium Chloride results in increased abundance of Cadmium] which results in increased expression of ANKRD9 mRNA (PMID 37325564)
- [Cadmium Chloride results in increased abundance of Cadmium] which affects the expression of ANKS1 mRNA (PMID 28111341)
- [Cadmium Chloride results in increased abundance of Cadmium] which results in increased expression of ANO1 mRNA (PMID 37325564)
- [Cadmium Chloride results in increased abundance of Cadmium] which results in increased expression of ANXA2 mRNA (PMID 37236586)
- [Cadmium Chloride results in increased abundance of Cadmium] which results in increased expression of ANXA3 mRNA (PMID 37236586)
- [Cadmium Chloride results in increased abundance of Cadmium] which results in decreased expression of ANXA6 mRNA (PMID 37236586, 37325564)
